MNXR114506: pupylated-protein depupylase

Reaction: Prokaryotic ubiquitin-like protein + Protein lysine = Pupylated protein + H2O
Not balanced or not checked.
Compounds:
- Prokaryotic ubiquitin-like protein (MNXM163888; keggC:C21177), C5H8NO4*, charge 0, SMILES [*]N[C@@H](CCC(=O)O)C(=O)O
- Protein lysine (MNXM729229; keggC:C02188), C7H13N3O2*2, charge 0, SMILES [*]NC(=O)[C@H](CCCCN)NC([*])=O
- Pupylated protein (MNXM729129; keggC:C21178), C12H19N4O5*3, charge 0, SMILES [*]NC(=O)[C@H](CCCCNC(=O)CC[C@H](N[*])C(=O)O)NC([*])=O
- H2O (WATER; mnx:WATER), H2O, charge 0, SMILES [H]O[H]
EC numbers: 3.5.1.119 (Pup amidohydrolase)

The same reaction in each source database:
- KEGG R11208 (pupylated-protein depupylase): Pupylated protein + H2O <=> Prokaryotic ubiquitin-like protein + Protein lysine
